Gene cluster studied by experiment.
Organism: Corynebacterium glutamicum
Genome: AP009044.1, 2877504-2881918
Loci: Cgr_2608-Cgr_2610
Evidence: enzyme activity assay
PMID: 19628558

Genes in order:

cgR_2608, 1-882 (-): hypothetical protein
cgR_2609, 898-2316 (-): CAZyme, GH1
cgR_2610, 2409-4415 (-): transporter, TC 4.A.1.2.2

Together, these records describe beta-glucoside degradation locus of Corynebacterium glutamicum (PUL0372).